Compound: Fengycin
KEGG compound C12042

Properties
Formula: C72H110N12O20
Exact mass: 1462.7959
Mol weight: 1463.7122
Sequence: 0 FA  1 Glu  2 D-Orn  3 Tyr  4 D-allo-Thr  5 Glu  6 D-Ala  7 Pro 8 Gln  9 D-Tyr  10 Ile  (Cyclization: 3-10)
Type: NRP
Organism: [1] Bacillus subtilis [2] Bacillus amyloliquefaciens
Gene: [1] 1-2 fenC [UP:O87606]; 3-4 fenD [UP:O87704]; 5-6 fenE [UP:O30981]; 7-9 fenA [UP:O30980]; 10 fenB [UP:Q45563] [2] 1-2 fenA [UP:Q70JX1]; 3-4 fenB [UP:Q70JX2]; 5-6 fenC [UP:Q70JX3]; 7-9 fenD [UP:Q70JX4]; 10 fenE [UP:Q70JX5]

Pathways
Nonribosomal peptide structures (map01054)

Cross-references
CAS: 102577-03-7
PubChem: 14197
ChEBI: 29583
3DMET: B05603
NIKKAJI: J1.136.910C
